L-histidine biosynthesis in Staphylococcus carnosus (strain TM300)

Class: Amino-acid biosynthesis

Sub-pathway: L-histidine from 5-phospho-alpha-D-ribose 1-diphosphate
Step 1 of 9: ATP phosphoribosyltransferase, gene hisG (Sca_0636), UniProt B9DQ89, EC 2.4.2.17
  1-(5-phospho-beta-D-ribosyl)-ATP + diphosphate = 5-phospho-alpha-D-ribose 1-diphosphate + ATP [RHEA:18473]
  Location: Cytoplasm
  Function: Catalyzes the condensation of ATP and 5-phosphoribose 1-diphosphate to form N'-(5'-phosphoribosyl)-ATP (PR-ATP). Has a crucial role in the pathway because the rate of histidine biosynthesis seems to be controlled primarily by regulation of HisG enzymatic activity.
  Evidence for the pathway: by sequence model
Step 4 of 9: 1-(5-phosphoribosyl)-5-[(5-phosphoribosylamino)methylideneamino] imidazole-4-carboxamide isomerase, gene hisA (Sca_0631), UniProt B9DIP2, EC 5.3.1.16
  1-(5-phospho-beta-D-ribosyl)-5-[(5-phospho-beta-D-ribosylamino)methylideneamino]imidazole-4-carboxamide = 5-[(5-phospho-1-deoxy-D-ribulos-1-ylimino)methylamino]-1-(5-phospho-beta-D-ribosyl)imidazole-4-carboxamide [RHEA:15469]
  Location: Cytoplasm
  Evidence for the pathway: by sequence model
Step 5 of 9: Imidazole glycerol phosphate synthase subunit HisF, gene hisF (Sca_0630), UniProt B9DIP1, EC 4.3.2.10
  5-[(5-phospho-1-deoxy-D-ribulos-1-ylimino)methylamino]-1-(5-phospho-beta-D-ribosyl)imidazole-4-carboxamide + L-glutamine = D-erythro-1-(imidazol-4-yl)glycerol 3-phosphate + 5-amino-1-(5-phospho-beta-D-ribosyl)imidazole-4-carboxamide + L-glutamate + H(+) [RHEA:24793]
  Location: Cytoplasm
  Evidence for the pathway: by sequence model
Step 6 of 9: Imidazoleglycerol-phosphate dehydratase, gene hisB (Sca_0633), UniProt B9DQ86, EC 4.2.1.19
  D-erythro-1-(imidazol-4-yl)glycerol 3-phosphate = 3-(imidazol-4-yl)-2-oxopropyl phosphate + H2O [RHEA:11040]
  Location: Cytoplasm
  Evidence for the pathway: by sequence model
Step 7 of 9: Histidinol-phosphate aminotransferase, gene hisC (Sca_0371), UniProt B9DK21, EC 2.6.1.9
  L-histidinol phosphate + 2-oxoglutarate = 3-(imidazol-4-yl)-2-oxopropyl phosphate + L-glutamate [RHEA:23744]
  Cofactors: pyridoxal 5'-phosphate
  Evidence for the pathway: by sequence model
